DOCK2 (dedicator of cytokinesis 2)
Signalling relations curated in SPIKE. Organism: Homo sapiens.

Member of: RhoGEFs (family)
Interacts with: CDC25B (Y2H) [PMID 17145710]; RAC1 (Y2H) [PMID 12134158, 17145710]; CD247 [PMID 12176041]